glycine biosynthesis II

Organisms with evidence: Gallus gallus, Homo sapiens, Rattus norvegicus, Saccharomyces cerevisiae
Source: MetaCyc

Identifier: GLYCINE-SYN2-PWY
Pathway class: Glycine Biosynthesis
Sub-pathways: glycine cleavage
Linked pathways: glycine -> L-serine + a tetrahydrofolate <=> glycine + a 5,10-methylenetetrahydrofolate + H2O -> tetrapyrrole biosynthesis II (from glycine)
Expected taxonomic range: Opisthokonta
References: PMID 4648867, 11298766, 4460882, 1390656, 12350229, 12899834

Summary:
In eukaryotes glycine can be biosynthesized by the reverse reactions of the mitochondrial glycine cleavage complex (for glycine cleavage pathway detail see MetaCyc pathway glycine cleavage). Glycine biosynthesis by reversal of the glycine cleavage complex reactions has been demonstrated in vivo in the yeast Saccharomyces cerevisiae [PMID 11298766, 1390656] and in vitro in Gallus gallus (chicken) [PMID 4648867] and Rattus norvegicus (rat) [PMID 4460882]. In Saccharomyces cerevisiae, there is evidence for the reversibility of the glycine cleavage complex reactions in both aerobic and anaerobic central metabolism [PMID 11298766].

As shown in the reaction link to EC 2.1.2.1, the glycine produced can be used in serine biosynthesis via glycine hydroxymethyltransferase. Glycine can also be biosynthesized from serine by the reverse of the glycine hydroxymethyltransferase reaction, as shown in MetaCyc pathway glycine biosynthesis I [PMID 12350229].

In addition to its use in protein biosynthesis, glycine is used in the biosynthesis of other compounds such as tetrapyrroles and purines, as shown in MetaCyc pathways superpathway of purine nucleotides de novo biosynthesis II and superpathway of purine nucleotides de novo biosynthesis I). Along with serine, glycine is an important donor of one-carbon units via the tetrahydrofolate pathways, as shown in MetaCyc pathways folate polyglutamylation, folate transformations I, N10-formyl-tetrahydrofolate biosynthesis and folate transformations II.

Glycine can also be produced by glyoxylate aminotransferase acting on glyoxylate and alanine (see MetaCyc reaction glyoxylate + L-alanine ↔ glycine + pyruvate) [PMID 12899834], glyoxylate and glutamate (see MetaCyc pathway photorespiration), or glyoxylate and serine (see MetaCyc pathway formaldehyde assimilation I (serine pathway)).

In bacteria and fungi, glycine can be biosynthesized from threonine by threonine aldolase (see MetaCyc pathway threonine degradation IV).

Reactions in order:
1. a [glycine-cleavage complex H protein] N6-dihydrolipoyl-L-lysine + a 5,10-methylenetetrahydrofolate + ammonium <=> a [glycine-cleavage complex H protein] N6-aminomethyldihydrolipoyl-L-lysine + a tetrahydrofolate (EC 2.1.2.10; GCVT-RXN)
   enzyme: aminomethyltransferase [Escherichia coli], encoded by gcvT (b2905); located in cytosol
   enzyme: aminomethyltransferase [Gallus gallus], encoded by AMT (P28337); located in mitochondrion
   enzyme: aminomethyltransferase [Homo sapiens], encoded by AMT (P48728); located in cytoplasm, mitochondrion
2. a [glycine-cleavage complex H protein] N6-aminomethyldihydrolipoyl-L-lysine + CO2 <=> glycine + a [glycine-cleavage complex H protein] N6-lipoyl-L-lysine + H+ (EC 1.4.4.2; GCVP-RXN)
   enzyme: glycine decarboxylase [Gallus gallus], encoded by GLDC (P15505); cofactors: pyridoxal 5'-phosphate; activated by (R)-lipoate; inhibited by methylamine (competitive)
   enzyme: glycine decarboxylase [Escherichia coli], encoded by gcvP (b2903); cofactors: pyridoxal 5'-phosphate; located in cytosol
   enzyme: glycine dehydrogenase [Homo sapiens], encoded by GLDC (P23378); located in cytoplasm, mitochondrion
3. a [glycine-cleavage complex H protein] N6-lipoyl-L-lysine + NADH + H+ <=> a [glycine-cleavage complex H protein] N6-dihydrolipoyl-L-lysine + NAD+ (EC 1.8.1.4; RXN-8629)
   enzyme: dihydrolipoyl dehydrogenase [Homo sapiens], encoded by DLD (P09622); located in mitochondrial lumen
   enzyme: lipoamide dehydrogenase [Gallus gallus], encoded by DLD (Q5ZM32); located in mitochondrion
   enzyme: dihydrolipoamide dehydrogenase, gene not recorded
   enzyme: dihydrolipoamide dehydrogenase [Synechococcus elongatus], encoded by pdhD (Q31NZ1)
   enzyme: H-Gcv-protein-(dihydrolipoyl)lysine:NAD+ oxidoreductase [Escherichia coli], encoded by lpd (b0116); located in inner membrane (sensu Gram-negative Bacteria), cytosol
   enzyme: lipoamide dehydrogenase [Synechococcus elongatus], encoded by Synpcc7942_1198

Genes (8): gcvT, AMT, GLDC, gcvP, DLD, pdhD, lpd, Synpcc7942_1198
